Arteriosclerosis
Organism: Homo sapiens
Source: DisGeNet, disease

Members (5):
APOE, GSTA4, KL, NOS3, SERPINA1